Curated chemical-gene interactions, Comparative Toxicogenomics Database (part 4 of 10)
Organism: Mus musculus

- Minocycline inhibits the reaction [the compound results in increased expression of IL1B mRNA] (PMID 37769865)
- NPPC protein promotes the reaction [the compound inhibits the reaction [[9,10-Dimethyl-1,2-benzanthracene co-treated with Croton Oil] results in increased expression of IL1B mRNA]] (PMID 37352108)
- pevonedistat inhibits the reaction [the compound results in increased expression of IL1B protein] (PMID 34476871)
- pinitol inhibits the reaction [the compound results in increased expression of IL1B protein] (PMID 29752894)
- PTGES protein promotes the reaction [the compound results in increased expression of IL1B protein] (PMID 20844471)
- PTGS2 protein promotes the reaction [the compound results in increased expression of IL1B protein] (PMID 20844471)
- [sarpogrelate co-treated with Carbidopa] inhibits the reaction [the compound results in increased expression of IL1B protein] (PMID 34560070)
- sarpogrelate inhibits the reaction [the compound results in increased expression of IL1B protein] (PMID 34560070)
- TIMD2 inhibits the reaction [the compound results in increased expression of IL1B mRNA] (PMID 20702592)
- Curcumin inhibits the reaction [the compound results in increased expression of IL1RL1 protein] (PMID 36178099)
- [the compound co-treated with RELB mutant form co-treated with TNF protein] results in decreased expression of IL1RN mRNA (PMID 23625948)
- the compound inhibits the reaction [[9,10-Dimethyl-1,2-benzanthracene co-treated with Croton Oil] results in increased expression of IL2 mRNA] (PMID 37352108)
- the compound promotes the reaction [NPPC protein inhibits the reaction [[9,10-Dimethyl-1,2-benzanthracene co-treated with Croton Oil] results in increased expression of IL2 mRNA]] (PMID 37352108)
- NPPC protein promotes the reaction [the compound inhibits the reaction [[9,10-Dimethyl-1,2-benzanthracene co-treated with Croton Oil] results in increased expression of IL2 mRNA]] (PMID 37352108)
- [the compound co-treated with TNF protein] results in increased expression of IL23A mRNA (PMID 23103562)
- Curcumin inhibits the reaction [the compound results in increased expression of IL23A protein] (PMID 36178099)
- [the compound co-treated with TNF protein] results in increased expression of IL36A mRNA (PMID 23103562)
- 1,3-dimethylthiourea promotes the reaction [the compound results in increased expression of IL6 mRNA] (PMID 23384965)
- 1,3-dimethylthiourea promotes the reaction [the compound results in increased expression of IL6 protein] (PMID 23384965)
- 3-(3-chloro-4-hydroxyphenylamino)-4-(4-nitrophenyl)-1H-pyrrole-2,5-dione inhibits the reaction [the compound results in increased expression of IL6 mRNA] (PMID 24560772)
- [3-(4-dimethylamino-naphthalen-1-ylmethylene)-1,3-dihydro-indol-2-one co-treated with the compound] results in increased expression of IL6 mRNA (PMID 34658261)
- [3-(4-dimethylamino-naphthalen-1-ylmethylene)-1,3-dihydro-indol-2-one co-treated with the compound] results in increased expression of IL6 protein (PMID 34658261)
- 4-methyl-N1-(3-phenylpropyl)benzene-1,2-diamine inhibits the reaction [the compound results in increased expression of IL6 protein] (PMID 26546572)
- apelin-13 peptide inhibits the reaction [the compound results in increased expression of IL6 protein] (PMID 37395757)
- apelin-13 peptide inhibits the reaction [the compound results in increased secretion of IL6 protein] (PMID 37395757)
- Aspirin inhibits the reaction [the compound results in increased expression of IL6 mRNA] (PMID 37179038)
- Aspirin inhibits the reaction [the compound results in increased expression of IL6 protein] (PMID 37179038)
- astilbin inhibits the reaction [the compound results in increased expression of IL6 protein] (PMID 29471006)
- [the compound co-treated with Lipopolysaccharides] results in increased expression of IL6 protein (PMID 21148032)
- [the compound co-treated with TNF protein] results in increased expression of IL6 mRNA (PMID 23103562)
- the compound inhibits the reaction [[9,10-Dimethyl-1,2-benzanthracene co-treated with Croton Oil] results in increased expression of IL6 mRNA] (PMID 37352108)
- [the compound promotes the reaction [Lipopolysaccharides binds to TLR4 protein]] which results in increased expression of IL6 protein (PMID 21148032)
- the compound promotes the reaction [NPPC protein inhibits the reaction [[9,10-Dimethyl-1,2-benzanthracene co-treated with Croton Oil] results in increased expression of IL6 mRNA]] (PMID 37352108)
- erdosteine inhibits the reaction [the compound results in increased expression of IL6 mRNA] (PMID 26193055)
- erdosteine inhibits the reaction [the compound results in increased expression of IL6 protein] (PMID 26193055)
- [IL6 gene mutant form co-treated with 1,3-dimethylthiourea] inhibits the reaction [the compound results in increased expression of MT1 mRNA] (PMID 23384965)
- [IL6 gene mutant form co-treated with 1,3-dimethylthiourea] inhibits the reaction [the compound results in increased expression of MT2 mRNA] (PMID 23384965)
- IL6 gene mutant form promotes the reaction [the compound results in increased expression of LIF mRNA] (PMID 19833167)
- IL6 gene mutant form promotes the reaction [the compound results in increased expression of PTGS2 mRNA] (PMID 21570986)
- IL6 inhibits the reaction [the compound results in increased phosphorylation of MAPK1 protein] (PMID 21570986)
- IL6 inhibits the reaction [the compound results in increased phosphorylation of MAPK3 protein] (PMID 21570986)
- IL6 results in decreased susceptibility to the compound (PMID 19833167)
- NPPC protein promotes the reaction [the compound inhibits the reaction [[9,10-Dimethyl-1,2-benzanthracene co-treated with Croton Oil] results in increased expression of IL6 mRNA]] (PMID 37352108)
- pevonedistat inhibits the reaction [the compound results in increased expression of IL6 protein] (PMID 34476871)
- pinitol inhibits the reaction [the compound results in increased expression of IL6 protein] (PMID 29752894)
- pirinixic acid inhibits the reaction [the compound results in increased expression of IL6 mRNA] (PMID 15814532)
- SB 216763 inhibits the reaction [the compound results in increased expression of IL6 mRNA] (PMID 24560772)
- TIMD2 inhibits the reaction [the compound results in increased expression of IL6 mRNA] (PMID 20702592)
- [the compound co-treated with Vinorelbine] results in increased expression of IL7 protein (PMID 21544650)
- Luteolin inhibits the reaction [the compound results in increased phosphorylation of JAK1 protein] (PMID 38103742)
- [the compound co-treated with TNF protein] results in increased phosphorylation of JUN protein (PMID 23103562)
- the compound inhibits the reaction [[9,10-Dimethyl-1,2-benzanthracene co-treated with Croton Oil] results in increased expression of JUN mRNA] (PMID 37352108)
- the compound promotes the reaction [NPPC protein inhibits the reaction [[9,10-Dimethyl-1,2-benzanthracene co-treated with Croton Oil] results in increased expression of JUN mRNA]] (PMID 37352108)
- Curcumin inhibits the reaction [the compound results in increased phosphorylation of JUN protein] (PMID 36178099)
- NPPC protein promotes the reaction [the compound inhibits the reaction [[9,10-Dimethyl-1,2-benzanthracene co-treated with Croton Oil] results in increased expression of JUN mRNA]] (PMID 37352108)
- PARK7 protein affects the reaction [the compound results in increased phosphorylation of JUN protein] (PMID 36965608)
- pyrazolanthrone promotes the reaction [[the compound co-treated with TNF protein] results in increased phosphorylation of JUN protein] (PMID 23103562)
- RELA mutant form promotes the reaction [[the compound co-treated with TNF protein] results in increased phosphorylation of JUN protein] (PMID 23103562)
- wedelolactone inhibits the reaction [[the compound co-treated with TNF protein] results in increased phosphorylation of JUN protein] (PMID 23103562)
- [the compound co-treated with RELB mutant form co-treated with TNF protein] results in increased expression of KCNQ1OT1 mRNA (PMID 23625948)
- Lutein promotes the reaction [the compound results in decreased expression of KIF9 mRNA] (PMID 24865317)
- [Etoposide co-treated with the compound co-treated with Bleomycin] results in increased expression of KIT protein (PMID 29733421)
- [the compound co-treated with RELB mutant form] results in increased expression of KLF7 mRNA (PMID 23625948)
- [the compound co-treated with RELB mutant form] results in increased expression of KLHL23 mRNA (PMID 23625948)
- the compound results in increased expression of and results in increased activity of KLK1 protein (PMID 31874189)
- [the compound co-treated with RELB mutant form co-treated with TNF protein] results in decreased expression of KRT12 mRNA (PMID 23625948)
- [the compound co-treated with RELB mutant form] results in decreased expression of LAYN mRNA (PMID 23625948)
- MIR486 mRNA affects the reaction [the compound results in increased expression of LCN1 mRNA] (PMID 35279909)
- ferrostatin-1 inhibits the reaction [the compound results in increased expression of LCN2 mRNA] (PMID 34785303)
- gap 27 peptide inhibits the reaction [the compound results in increased expression of LCN2 mRNA] (PMID 34785303)
- Inositol inhibits the reaction [the compound results in increased expression of LCN2 protein] (PMID 37863467)
- madecassoside inhibits the reaction [the compound results in increased expression of LCN2 mRNA] (PMID 37087747)
- madecassoside inhibits the reaction [the compound results in increased expression of LCN2 protein] (PMID 37087747)
- nutlin 3 inhibits the reaction [the compound results in increased expression of LCN2 protein] (PMID 32856486)
- Ondansetron promotes the reaction [the compound results in increased expression of LCN2 mRNA] (PMID 24001450)
- SLC47A1 gene mutant form promotes the reaction [the compound results in increased expression of LCN2 mRNA] (PMID 24001450)
- [the compound co-treated with RELB mutant form co-treated with TNF protein] results in increased expression of LCORL mRNA (PMID 23625948)
- [Etoposide co-treated with the compound co-treated with Bleomycin] results in decreased expression of LHX1 mRNA (PMID 29733421)
- [the compound co-treated with Vinorelbine] results in decreased expression of LHX4 mRNA (PMID 21544650)
- [the compound co-treated with RELB mutant form co-treated with TNF protein] results in decreased expression of LOXL3 mRNA (PMID 23625948)
- [the compound co-treated with RELB mutant form co-treated with TNF protein] results in increased expression of LRATD2 mRNA (PMID 23625948)
- [the compound co-treated with RELB mutant form co-treated with TNF protein] results in decreased expression of LRP2 mRNA (PMID 23625948)
- 4-methyl-N1-(3-phenylpropyl)benzene-1,2-diamine inhibits the reaction [the compound results in increased expression of LTA mRNA] (PMID 26546572)
- [the compound co-treated with RELB mutant form co-treated with TNF protein] results in increased expression of LUC7L2 mRNA (PMID 23625948)
- [the compound co-treated with RELB mutant form] results in decreased expression of MAF mRNA (PMID 23625948)
- Carbidopa inhibits the reaction [the compound results in increased expression of MAOA protein] (PMID 34560070)
- [sarpogrelate co-treated with Carbidopa] inhibits the reaction [the compound results in increased expression of MAOA protein] (PMID 34560070)
- sarpogrelate inhibits the reaction [the compound results in increased expression of MAOA protein] (PMID 34560070)
- bafilomycin B1 promotes the reaction [the compound results in increased expression of MAP1LC3B protein modified form] (PMID 32738330)
- the compound promotes the reaction [bafilomycin B1 results in increased expression of MAP1LC3B protein modified form] (PMID 32738330)
- the compound results in increased expression of and results in increased lipidation of MAP1LC3B protein (PMID 34302894, 36965608)
- Oleanolic Acid inhibits the reaction [the compound results in increased expression of MAP1LC3B protein] (PMID 31306688)
- PARK7 protein affects the reaction [the compound results in increased lipidation of MAP1LC3B protein] (PMID 36965608)
- trichostatin A promotes the reaction [the compound results in increased expression of MAP1LC3B protein modified form] (PMID 29476062)
- MAP2K1 protein promotes the reaction [the compound results in increased phosphorylation of SHC1 protein] (PMID 20547441)
- Curcumin inhibits the reaction [the compound results in increased phosphorylation of MAP3K5 protein] (PMID 36178099)
- [the compound co-treated with RELB mutant form] results in decreased expression of MAP3K6 mRNA (PMID 23625948)
- anemoside B4 inhibits the reaction [the compound results in increased phosphorylation of MAPK1 protein] (PMID 32991863)
- aucubin inhibits the reaction [the compound results in increased phosphorylation of MAPK1 protein] (PMID 32504734)
- bicyclol inhibits the reaction [the compound results in increased phosphorylation of MAPK1 protein] (PMID 18956176)
- Catechin inhibits the reaction [the compound results in increased phosphorylation of and results in increased activity of MAPK1 protein] (PMID 20883750)
- the compound results in increased phosphorylation of and results in increased activity of MAPK1 protein (PMID 20883750)
- hesperetin inhibits the reaction [the compound results in increased phosphorylation of MAPK1 protein] (PMID 31153982)
- madecassoside inhibits the reaction [the compound results in increased phosphorylation of MAPK1 protein] (PMID 37087747)
- N-acetyl-Cys-Gly-Pro-Cys-amide inhibits the reaction [the compound results in increased phosphorylation of MAPK1 protein] (PMID 16386719)
- N-acetyl glycine cysteine amide inhibits the reaction [the compound results in increased phosphorylation of MAPK1 protein] (PMID 16386719)
- Oleanolic Acid inhibits the reaction [the compound results in increased phosphorylation of MAPK1 protein] (PMID 31306688)
- PRKCD affects the reaction [the compound results in increased activity of MAPK1 protein] (PMID 21633170)
- madecassoside inhibits the reaction [the compound results in increased phosphorylation of MAPK14 protein] (PMID 37087747)
- Rutin inhibits the reaction [the compound results in increased phosphorylation of MAPK14 protein] (PMID 35304134)
- anemoside B4 inhibits the reaction [the compound results in increased phosphorylation of MAPK3 protein] (PMID 32991863)
- aucubin inhibits the reaction [the compound results in increased phosphorylation of MAPK3 protein] (PMID 32504734)
- bicyclol inhibits the reaction [the compound results in increased phosphorylation of MAPK3 protein] (PMID 18956176)
- Catechin inhibits the reaction [the compound results in increased phosphorylation of and results in increased activity of MAPK3 protein] (PMID 20883750)
- the compound results in increased phosphorylation of and results in increased activity of MAPK3 protein (PMID 20883750)
- Curcumin inhibits the reaction [the compound results in decreased phosphorylation of MAPK3 protein] (PMID 36178099)
- hesperetin inhibits the reaction [the compound results in increased phosphorylation of MAPK3 protein] (PMID 31153982)
- N-acetyl-Cys-Gly-Pro-Cys-amide inhibits the reaction [the compound results in increased phosphorylation of MAPK3 protein] (PMID 16386719)
- N-acetyl glycine cysteine amide inhibits the reaction [the compound results in increased phosphorylation of MAPK3 protein] (PMID 16386719)
- Oleanolic Acid inhibits the reaction [the compound results in increased phosphorylation of MAPK3 protein] (PMID 31306688)
- PRKCD affects the reaction [the compound results in increased activity of MAPK3 protein] (PMID 21633170)
- [3-(4-dimethylamino-naphthalen-1-ylmethylene)-1,3-dihydro-indol-2-one co-treated with the compound] results in increased phosphorylation of MAPK8 protein (PMID 34658261)
- ambrisentan inhibits the reaction [the compound results in increased expression of MAPK8 protein] (PMID 39892498)
- anemoside B4 inhibits the reaction [the compound results in increased phosphorylation of MAPK8 protein] (PMID 32991863)
- Curcumin inhibits the reaction [the compound results in increased phosphorylation of MAPK8 protein] (PMID 36178099)
- hesperetin inhibits the reaction [the compound results in increased phosphorylation of MAPK8 protein] (PMID 31153982)
- PARK7 protein affects the reaction [the compound results in increased phosphorylation of MAPK8 protein] (PMID 36965608)
- rosamultin inhibits the reaction [the compound results in increased phosphorylation of MAPK8 protein] (PMID 34533242)
- Rutin inhibits the reaction [the compound results in increased phosphorylation of MAPK8 protein] (PMID 35304134)
- [Etoposide co-treated with the compound co-treated with Bleomycin] results in decreased expression of MDH2 protein (PMID 29733421)
- the compound promotes the reaction [TRP53 protein results in increased expression of MDM2] (PMID 21552291)
- NFE2L2 protein affects the reaction [the compound results in increased expression of MDM2 mRNA] (PMID 35842499)
- NFE2L2 protein affects the reaction [the compound results in increased expression of MDM2 protein] (PMID 35842499)
- nutlin 3 inhibits the reaction [the compound results in increased expression of MDM2 protein] (PMID 32856486)
- MEP1B gene mutant form inhibits the reaction [the compound results in increased cleavage of NID1 protein] (PMID 25957482)
- MFN1 protein results in decreased susceptibility to the compound (PMID 21160028)
- MFN2 protein results in decreased susceptibility to the compound (PMID 21160028)
- [the compound co-treated with RELB mutant form co-treated with TNF protein] results in decreased expression of MGST2 mRNA (PMID 23625948)
- MIR155 gene mutant form results in increased susceptibility to the compound (PMID 25015656)
- ginkgolide B inhibits the reaction [the compound results in decreased expression of MIR214 mRNA] (PMID 26768586)
- MIR214 mRNA affects the reaction [ginkgolide B inhibits the reaction [the compound results in increased expression of NOX4 mRNA]] (PMID 26768586)
- MIR214 mRNA affects the reaction [ginkgolide B inhibits the reaction [the compound results in increased expression of SHC1 mRNA]] (PMID 26768586)
- MIR214 mRNA affects the reaction [ginkgolide B inhibits the reaction [the compound results in increased expression of TRP53 mRNA]] (PMID 26768586)
- TRP53 protein mutant form inhibits the reaction [the compound results in increased expression of MIR375 mRNA] (PMID 28119452)
- NUMB protein affects the reaction [the compound results in increased expression of MLKL protein] (PMID 32888910)
- [the compound co-treated with RELB mutant form co-treated with TNF protein] results in decreased expression of MME mRNA (PMID 23625948)
- the compound inhibits the reaction [[9,10-Dimethyl-1,2-benzanthracene co-treated with Croton Oil] results in increased expression of and results in increased activity of MMP2 protein] (PMID 37352108)
- the compound inhibits the reaction [[9,10-Dimethyl-1,2-benzanthracene co-treated with Croton Oil] results in increased expression of MMP2 mRNA] (PMID 37352108)
- the compound promotes the reaction [NPPC protein inhibits the reaction [[9,10-Dimethyl-1,2-benzanthracene co-treated with Croton Oil] results in increased expression of and results in increased activity of MMP2 protein]] (PMID 37352108)
- the compound promotes the reaction [NPPC protein inhibits the reaction [[9,10-Dimethyl-1,2-benzanthracene co-treated with Croton Oil] results in increased expression of MMP2 mRNA]] (PMID 37352108)
- NPPC protein promotes the reaction [the compound inhibits the reaction [[9,10-Dimethyl-1,2-benzanthracene co-treated with Croton Oil] results in increased expression of and results in increased activity of MMP2 protein]] (PMID 37352108)
- NPPC protein promotes the reaction [the compound inhibits the reaction [[9,10-Dimethyl-1,2-benzanthracene co-treated with Croton Oil] results in increased expression of MMP2 mRNA]] (PMID 37352108)
- the compound inhibits the reaction [[9,10-Dimethyl-1,2-benzanthracene co-treated with Croton Oil] results in increased expression of and results in increased activity of MMP9 protein] (PMID 37352108)
- the compound inhibits the reaction [[9,10-Dimethyl-1,2-benzanthracene co-treated with Croton Oil] results in increased expression of MMP9 mRNA] (PMID 37352108)
- the compound promotes the reaction [NPPC protein inhibits the reaction [[9,10-Dimethyl-1,2-benzanthracene co-treated with Croton Oil] results in increased expression of and results in increased activity of MMP9 protein]] (PMID 37352108)
- the compound promotes the reaction [NPPC protein inhibits the reaction [[9,10-Dimethyl-1,2-benzanthracene co-treated with Croton Oil] results in increased expression of MMP9 mRNA]] (PMID 37352108)
- NPPC protein promotes the reaction [the compound inhibits the reaction [[9,10-Dimethyl-1,2-benzanthracene co-treated with Croton Oil] results in increased expression of and results in increased activity of MMP9 protein]] (PMID 37352108)
- NPPC protein promotes the reaction [the compound inhibits the reaction [[9,10-Dimethyl-1,2-benzanthracene co-treated with Croton Oil] results in increased expression of MMP9 mRNA]] (PMID 37352108)
- 4-methyl-N1-(3-phenylpropyl)benzene-1,2-diamine inhibits the reaction [the compound results in increased activity of MPO protein] (PMID 26546572)
- Curcumin inhibits the reaction [the compound results in increased expression of MPO protein] (PMID 36178099)
- hesperetin inhibits the reaction [the compound results in increased expression of MPO protein] (PMID 31153982)
- NQO1 protein affects the reaction [the compound results in increased expression of MRE11A protein] (PMID 26723870)
- MSH2 affects the susceptibility to the compound (PMID 21667017)
- MSH2 protein affects the susceptibility to the compound (PMID 12185594)
- MSH2 protein promotes the reaction [the compound results in increased phosphorylation of TRP53 protein] (PMID 21285353)
- MSH2 protein results in increased susceptibility to the compound (PMID 21285353)
- MT1 protein results in increased susceptibility to the compound (PMID 16150881)
- MT2 protein results in increased susceptibility to the compound (PMID 16150881)
- the compound inhibits the reaction [[9,10-Dimethyl-1,2-benzanthracene co-treated with Croton Oil] results in increased expression of MYC mRNA] (PMID 37352108)
- the compound promotes the reaction [NPPC protein inhibits the reaction [[9,10-Dimethyl-1,2-benzanthracene co-treated with Croton Oil] results in increased expression of MYC mRNA]] (PMID 37352108)
- Curcumin inhibits the reaction [the compound results in decreased phosphorylation of MYC protein] (PMID 36178099)
- NPPC protein promotes the reaction [the compound inhibits the reaction [[9,10-Dimethyl-1,2-benzanthracene co-treated with Croton Oil] results in increased expression of MYC mRNA]] (PMID 37352108)
- Curcumin inhibits the reaction [the compound results in increased expression of MYD88 protein] (PMID 36178099)
- [the compound co-treated with RELB mutant form co-treated with TNF protein] results in decreased expression of MYO6 mRNA (PMID 23625948)
- [the compound co-treated with Vinorelbine] results in decreased expression of NAIP1 mRNA (PMID 21544650)
- NAPA results in decreased susceptibility to the compound (PMID 21945668)
- NQO1 protein affects the reaction [the compound results in increased expression of NBN protein] (PMID 26723870)
- Aspirin inhibits the reaction [the compound results in decreased expression of ND1 mRNA] (PMID 37179038)
- Aspirin inhibits the reaction [the compound results in decreased expression of ND3 mRNA] (PMID 37179038)
- [the compound co-treated with RELB mutant form] results in increased expression of NDRG4 mRNA (PMID 23625948)
- Aspirin inhibits the reaction [the compound results in decreased expression of NDUFS4 mRNA] (PMID 37179038)
- [1-(2-cyano-3,12-dioxooleana-1,9-dien-28-oyl) imidazole results in increased activity of NFE2L2 protein] which results in decreased susceptibility to the compound (PMID 20605904)
- 1,3-dimethylthiourea promotes the reaction [the compound results in increased expression of NFE2L2 mRNA] (PMID 23384965)
- 2-tert-butylhydroquinone inhibits the reaction [the compound affects the expression of and affects the localization of NFE2L2 protein] (PMID 32428544)
- astilbin promotes the reaction [the compound results in increased expression of NFE2L2 protein] (PMID 29471006)
- the compound affects the expression of and affects the localization of NFE2L2 protein (PMID 32428544)
- cordycepin inhibits the reaction [the compound results in decreased expression of NFE2L2 protein] (PMID 38014886)
- erdosteine promotes the reaction [the compound results in increased expression of NFE2L2 protein] (PMID 26193055)
- hesperetin promotes the reaction [the compound results in increased expression of NFE2L2 protein] (PMID 31153982)
- [NFE2L2 affects the susceptibility to sulforaphane] which affects the susceptibility to the compound (PMID 19303893)
- NFE2L2 protein affects the reaction [the compound results in decreased expression of PLK1 mRNA] (PMID 35842499)
- NFE2L2 protein affects the reaction [the compound results in increased expression of and results in increased phosphorylation of TRP53 protein] (PMID 35842499)
- NFE2L2 protein affects the reaction [the compound results in increased expression of PLK2 mRNA] (PMID 35842499)
- NFE2L2 protein affects the reaction [the compound results in increased expression of TRP53 mRNA] (PMID 35842499)
- NFE2L2 protein inhibits the reaction [the compound results in increased activity of RELA protein] (PMID 20605904)
- NFE2L2 protein promotes the reaction [the compound results in increased expression of NQO1 mRNA] (PMID 20605904)
- NFE2L2 protein promotes the reaction [the compound results in increased expression of NQO1 protein] (PMID 20605904)
- NFE2L2 protein results in decreased susceptibility to the compound (PMID 20605904, 20932822)
- pevonedistat inhibits the reaction [the compound results in decreased expression of NFE2L2 mRNA] (PMID 34476871)
- [Phosphorus, Dietary co-treated with 1-(4-(6-bromobenzo(1,3)dioxol-5-yl)-3a,4,5,9b-tetrahydro-3H-cyclopenta(c)quinolin-8-yl)ethanone] inhibits the reaction [the compound results in decreased expression of NFE2L2 protein] (PMID 38795875)
- salvianolic acid B inhibits the reaction [the compound results in decreased expression of NFE2L2 protein] (PMID 33952797)
- ambrisentan inhibits the reaction [the compound results in increased expression of NFKB1 protein] (PMID 39892498)
- the compound inhibits the reaction [[9,10-Dimethyl-1,2-benzanthracene co-treated with Croton Oil] results in increased expression of NFKB1 mRNA] (PMID 37352108)
- the compound promotes the reaction [NPPC protein inhibits the reaction [[9,10-Dimethyl-1,2-benzanthracene co-treated with Croton Oil] results in increased expression of NFKB1 mRNA]] (PMID 37352108)
- NPPC protein promotes the reaction [the compound inhibits the reaction [[9,10-Dimethyl-1,2-benzanthracene co-treated with Croton Oil] results in increased expression of NFKB1 mRNA]] (PMID 37352108)
- 4-methyl-N1-(3-phenylpropyl)benzene-1,2-diamine inhibits the reaction [the compound results in increased expression of NFKBIA mRNA] (PMID 26546572)
- anemoside B4 inhibits the reaction [the compound results in increased phosphorylation of NFKBIA protein] (PMID 32991863)
- [the compound promotes the reaction [Lipopolysaccharides binds to TLR4 protein]] which results in increased phosphorylation of NFKBIA protein (PMID 21148032)
- the compound promotes the reaction [TNF protein results in increased phosphorylation of and results in increased degradation of NFKBIA protein] (PMID 23103562)

Compound: Cisplatin (MeSH D002945)
